Reaction: S-Adenosyl-L-methionine + 24-Methylene lophenol <-> S-Adenosyl-L-homocysteine + 24-Ethylidene lophenol (SABIO-RK)

Glycine max: sterol 24-C-methyltransferase (EC 2.1.1.41), Q43445. Source: Biosynthesis of phytosterols. Kinetic mechanism for the enzymatic C-methylation of sterols (PMID 12807886).
  S-Adenosyl-L-methionine + 24-Methylene lophenol => 24-Ethylidene lophenol + S-Adenosyl-L-homocysteine; rate law Michaelis-Menten; recombinant; pH 7.5, 35 °C; concentration(24-Methylene lophenol) 5e-06 to 0.0002 M, concentration(S-Adenosyl-L-methionine) 5e-05 M, Km(24-Methylene lophenol) 3e-05 M, kcat 0.001 s^-1, Vmax 1e-12 mol/s
  S-Adenosyl-L-methionine + 24-Methylene lophenol => S-Adenosyl-L-homocysteine + 24-Ethylidene lophenol; inhibited by Sitosterol; rate law Competitive inhibition; recombinant; pH 7.5, 35 °C; concentration(24-Methylene lophenol) 5e-06 to 0.0002 M, concentration(S-Adenosyl-L-methionine) 5e-05 M, Ki(Sitosterol) 0.00015 M